Pathway: chorismate biosynthesis
Organism: Shewanella sp. (strain MR-4)

Class: Metabolic intermediate biosynthesis

Sub-pathway: chorismate from D-erythrose 4-phosphate and phosphoenolpyruvate
Step 2 of 7: 3-dehydroquinate synthase, gene aroB (Shewmr4_3697), UniProt Q0HDV7, EC 4.2.3.4
  7-phospho-2-dehydro-3-deoxy-D-arabino-heptonate = 3-dehydroquinate + phosphate [RHEA:21968]
  Cofactors: Co(2+), Zn(2+), NAD(+)
  Location: Cytoplasm
  Function: Catalyzes the conversion of 3-deoxy-D-arabino-heptulosonate 7-phosphate (DAHP) to dehydroquinate (DHQ).
  Evidence for the pathway: by sequence model
Step 3 of 7: 3-dehydroquinate dehydratase, gene aroQ (Shewmr4_0511), UniProt Q0HMX6, EC 4.2.1.10
  3-dehydroquinate = 3-dehydroshikimate + H2O [RHEA:21096]
  Function: Catalyzes a trans-dehydration via an enolate intermediate.
  Evidence for the pathway: by sequence model
Step 4 of 7: Shikimate dehydrogenase (NADP(+)), gene aroE (Shewmr4_0037), UniProt Q0HP98, EC 1.1.1.25
  shikimate + NADP(+) = 3-dehydroshikimate + NADPH + H(+) [RHEA:17737]
  Evidence for the pathway: by sequence model
Step 5 of 7: Shikimate kinase, gene aroK (Shewmr4_3698), UniProt Q0HDV6, EC 2.7.1.71
  shikimate + ATP = 3-phosphoshikimate + ADP + H(+) [RHEA:13121]
  Cofactors: Mg(2+)
  Location: Cytoplasm
  Evidence for the pathway: by sequence model
Step 6 of 7: 3-phosphoshikimate 1-carboxyvinyltransferase, gene aroA (Shewmr4_1922), UniProt Q0HIX1, EC 2.5.1.19
  3-phosphoshikimate + phosphoenolpyruvate => 5-O-(1-carboxyvinyl)-3-phosphoshikimate + phosphate [RHEA:21256]
  Location: Cytoplasm
  Function: Catalyzes the transfer of the enolpyruvyl moiety of phosphoenolpyruvate (PEP) to the 5-hydroxyl of shikimate-3-phosphate (S3P) to produce enolpyruvyl shikimate-3-phosphate and inorganic phosphate.
  Evidence for the pathway: by sequence model
Step 7 of 7: Chorismate synthase, gene aroC (Shewmr4_1416), UniProt Q0HKC3, EC 4.2.3.5
  5-O-(1-carboxyvinyl)-3-phosphoshikimate = chorismate + phosphate [RHEA:21020]
  Cofactors: FMNH2
  Function: Catalyzes the anti-1,4-elimination of the C-3 phosphate and the C-6 proR hydrogen from 5-enolpyruvylshikimate-3-phosphate (EPSP) to yield chorismate, which is the branch point compound that serves as the starting substrate for the three terminal pathways of aromatic amino acid biosynthesis. This reaction introduces a second double bond into the aromatic ring system.
  Evidence for the pathway: by sequence model
